Cib2: innate immunity interactions
Curated in InnateDB. Organism: Mus musculus.

Egr2 interacts with Cib2 (physical association; Cib2 dna). chromatin immunoprecipitation assay, CD4-positive helper T cell, lymphoid tissue, PMID 23548837